S-adenosyl-L-methionine biosynthesis in Synechococcus sp. (strain JA-3-3Ab) (Cyanobacteria bacterium Yellowstone A-Prime)

Class: Amino-acid biosynthesis

Sub-pathway: S-adenosyl-L-methionine from L-methionine
Step 1 of 1: S-adenosylmethionine synthase, gene metK (CYA_1186), UniProt Q2JV74, EC 2.5.1.6
  L-methionine + ATP + H2O = S-adenosyl-L-methionine + phosphate + diphosphate [RHEA:21080]
  Cofactors: Mg(2+), K(+)
  Location: Cytoplasm
  Evidence for the pathway: by sequence model
